Transferred to 1.7.2.1
EC 1.6.6.5
Class: Oxidoreductases > Acting on NADH or NADPH > With a nitrogenous group as acceptor

Comment:
* Transferred entry: now EC 1.7.2.1, nitrite reductase (NO-forming)

History:
* EC 1.6.6.5 created 1961, deleted 1964
